Organism: Streptococcus pyogenes serotype M18 (strain MGAS8232)

Sub-pathway: L-glutamate 5-semialdehyde from L-glutamate
Step 1 of 2: Glutamate 5-kinase, gene proB (spyM18_1681), UniProt Q8NZX8, EC 2.7.2.11
  L-glutamate + ATP = L-glutamyl 5-phosphate + ADP [RHEA:14877]
  Location: Cytoplasm
  Function: Catalyzes the transfer of a phosphate group to glutamate to form L-glutamate 5-phosphate.
  Evidence for the pathway: by sequence model
Step 2 of 2: Gamma-glutamyl phosphate reductase, gene proA (spyM18_1679), UniProt Q8NZX9, EC 1.2.1.41
  L-glutamate 5-semialdehyde + phosphate + NADP(+) = L-glutamyl 5-phosphate + NADPH + H(+) [RHEA:19541]
  Location: Cytoplasm
  Evidence for the pathway: by sequence model

Pathway: L-proline biosynthesis (amino-acid biosynthesis) in Streptococcus pyogenes serotype M18 (strain MGAS8232).
